DMAC2 (Homo sapiens): relations recorded in Comparative Toxicogenomics Database
This database curates links between chemicals and genes. Its gene-to-gene pairs are inferred by rule, often only because both genes are linked to the same chemical, so the cited papers may not show a direct effect.

DMAC2 has its state changed by ABCB1 [PMID 25728017, 28903495]; ALAD [PMID 16341691, 19515364, 20510440, 28903495, 30025905, 30081045]; ALDH2 [PMID 28212632, 28903495]; AQP7 [PMID 11972053, 32406909]; AQP9 [PMID 11972053, 19341753, 32406909]; AS3MT [PMID 28537708, 32406909]; BACH1 [PMID 28903495, 36096218]; CTSL [PMID 23968587, 32406909]; GCLM [PMID 25728017, 28903495]; GSTO1 [PMID 16930657, 32406909]; GSTT1 [PMID 25728017, 28903495]; HECTD4 [PMID 28212632, 28903495]; MT2A [PMID 22005883, 28903495]; MYL2 [PMID 28212632, 28903495]; PNP [PMID 12928150, 19248796, 32406909]; SLC11A2 [PMID 25483413, 28903495]; SLC4A7 [PMID 17687451, 28903495]; SLCO1B1 [PMID 16479312, 32406909]; STIM1 [PMID 24953315, 28903495]; TRPC1 [PMID 24953315, 28903495]; VDR [PMID 19515364, 20692022, 23433214, 28903495].
DMAC2 is affected by all-trans-retinoic acid [PMID 33167477]; arsenite(3-) [PMID 32406909]; benzo[a]pyrene [PMID 27901495]; cadmium atom [PMID 35301059]; lead(0) [PMID 28903495]; paracetamol [PMID 21420995]; sunitinib [PMID 31533062]; valproic acid [PMID 23179753, 25979313].
DMAC2 is in a complex with G3BP1.